The PolyPhenol Uptake (PPU) Family (TC 9.C.19)
==============================================

Transporter Classification Database family. Class 9: Incompletely Characterized Transport Systems; subclass 9.C: Functionally characterized transporters lacking identified sequences.

The PolyPhenol Uptake (PPU) Family Polyphenol-rich lentil hull are a potential source of nutrients for animals. Among the bioaccessible polyphenols, catechin glucoside, kaempferol tetraglucoside, procyanidin dimers and dihydroxybenzoic acid-O-dipentoside were most efficiently transported across the caco-2 membrane, and responsible for promoting intestinal integrity as a result of enhanced expression of tight junction proteins. When ingested by rats, lentil hull polyphenols underwent extensive I and II phase metabolic reactions in vivo, including hydroxylation, methylation, glucuronidation and sulfation. Thus, lentil hull polyphenols are bioaccessible and bioavailable, and lentil hulls as a by-product can be a valuable ingredient for future functional foods (Guo et al. 2023). The transport proteins have not been identified.